Organism: Homo sapiens
Source: UniProt tissue, tissue

Members (5):
- COL8A1, COL8A2, KANK2, SDK1, SERPINB7

Category: Mesangial cells